Pathway figure: Discovery and replication of microRNAs for breast cancer risk using genome-wide profiling
Paper: Discovery and replication of microRNAs for breast cancer risk using genome-wide profiling. Cenny Taslim, et al. Oncotarget. 2016 Dec 27;7(52):86457-86468. PMC5349926, Figure 2
Text mining of the figure suggests these Homo sapiens genes: CCKBR, DIRAS3, TPRN, DNMT1, TBK1, KLF4, DNMT3B, FOS, HDAC4, KRAS, PLK1, PRC1, GPR37, MAPK12, DUSP2, LAMC1, MCL1, SOD2, BMF, CDK6, BCL2L11, BCL2, SP1, FOXO3, BBC3, MMP1, MDM2, PTEN, FRAT2, PIK3R1, CRP

Caption: Gene targets involved in cancer are shown. Pink molecules are important in breast cancer pathway. The connections show experimentally validated targets (solid line) and targets predicted with high confidence (dash line). B. The top network of the validated gene targets is enriched in cell death and survival, cancer, liver necrosis/cell death (P =10-50, right-tailed Fisher's exact test). Fill colors represent molecules directly targeted by the corresponding miRNAs.
